BioModels MODEL1006230026: Bagci2008_NO_Apoptosis_modelB

Publication: PMID 18509469

This a model from the article:
Computational insights on the competing effects of nitric oxide in regulating apoptosis.
Bagci EZ, Vodovotz Y, Billiar TR, Ermentrout B, Bahar I. PLoS One 2008 May 28;3(5):e2249 18509469 ,
Abstract:
Despite the establishment of the important role of nitric oxide (NO) on apoptosis, a molecular-level understanding of the origin of its dichotomous pro- and anti-apoptotic effects has been elusive. We propose a new mathematical model for simulating the effects of nitric oxide (NO) on apoptosis. The new model integrates mitochondria-dependent apoptotic pathways with NO-related reactions, to gain insights into the regulatory effect of the reactive NO species N(2)O(3), non-heme iron nitrosyl species (FeL(n)NO), and peroxynitrite (ONOO(-)). The biochemical pathways of apoptosis coupled with NO-related reactions are described by ordinary differential equations using mass-action kinetics. In the absence of NO, the model predicts either cell survival or apoptosis (a bistable behavior) with shifts in the onset time of apoptotic response depending on the strength of extracellular stimuli. Computations demonstrate that the relative concentrations of anti- and pro-apoptotic reactive NO species, and their interplay with glutathione, determine the net anti- or pro-apoptotic effects at long time points. Interestingly, transient effects on apoptosis are also observed in these simulations, the duration of which may reach up to hours, despite the eventual convergence to an anti-apoptotic state. Our computations point to the importance of precise timing of NO production and external stimulation in determining the eventual pro- or anti-apoptotic role of NO.
This model was taken from the CellML repository and automatically converted to SBML.
The original model was: Bagci EZ, Vodovotz Y, Billiar TR, Ermentrout B, Bahar I. (2008) - version=1.0
The original CellML model was created by:
Wendy Kang
The University of Auckland


Rules and equations
- d(Casp8)/dt = -J_0 + J_f0 + J_Casp8 - r_19NO - r_20NO
- d(Casp8Bid)/dt = J_0 - J_f0
- d(Apaf_1)/dt = -J_1 + J_Apaf_1
- d(CytcApaf_1)/dt = J_1 - 7 * J_1b
- d(Cytc)/dt = J_14 - J_1 + J_Cytc + k_1 * PTPC_act * Cytc_mito
- d(Cytc_mito)/dt = -J_14 + J_Cytc_mito
- d(Bax_2)/dt = J_12b + J_Bax_2
- d(tBid_mito)/dt = J_11 - J_12a + J_tBid_mito
- d(tBid)/dt = J_f0 + J_f8 - J_11 + J_12b + J_tBid
- d(tBidBax)/dt = J_12a - J_12b + J_tBidBax
- d(Bax)/dt = -J_12a - J_12b - J_13 + J_Bax
- d(Bcl_2)/dt = -J_9 - J_13 + J_Bcl_2
- d(Casp3Bcl_2)/dt = J_9 - J_f9
- d(Casp3Bid)/dt = J_8 - J_f8
- d(Bid)/dt = -J_0 - J_8 + J_Bid
- d(Casp3IAP)/dt = J_7
- d(Casp3)/dt = J_f6 + J_f6b - J_7 - J_8 + J_f8 - J_9 + J_f9 + J_Casp3 - r_22NO
- d(Apop)/dt = J_1b - J_2 + J_4b
- d(Pro9)/dt = -J_2 - J_3 + J_Pro9
- d(ApopPro9)/dt = J_2 - J_3
- d(ApopPro9_2)/dt = J_3 - J_f3
- d(ApopCasp9_2Pro3)/dt = J_6b - J_f6b
- d(Casp9Pro3)/dt = J_6 - J_f6
- d(Pro3)/dt = -J_6 - J_6b + J_Pro3
- d(Casp9IAP)/dt = J_5
- d(ApopCasp9IAP)/dt = J_5b
- d(ApopCasp9_2IAP)/dt = J_5c
- d(IAP)/dt = -J_5 - J_5b - J_5c - J_7 + J_IAP
- d(ApopCasp9)/dt = J_4 - J_4b - J_5b
- d(Casp9)/dt = J_4 + J_4b - J_5 - J_6 + J_f6 + J_Casp9 - r_21NO
- d(ApopCasp9_2)/dt = J_f3 - J_4 - J_5c - J_6b + J_f6b
- d(NO)/dt = r_1NO - r_4NO - 2 * r_12aNO - r_12bNOp + r_12bNOm + r_14NO - r_15NO - r_16NO
- d(CcOX)/dt = -r_15NO
- d(NO_2)/dt = 2 * r_12aNO - r_12bNOp + r_12bNOm
- d(O_2m)/dt = r_2NO - r_4NO - r_5NO - r_10NO
- d(ONOO_m)/dt = r_4NO - r_6NO - r_7NO - r_8NO - r_9NO - r_18NO
- d(GSH)/dt = -r_6NO - r_11NO + 2 * r_m - r_17NO
- d(GSNO)/dt = r_6NO - 2 * r_10NO + r_11NO - r_14NO + r_17NO
- d(N2O3)/dt = -r_11NO + r_12bNOp - r_12bNOm - r_13NO - r_19NO
- d(FeLn)/dt = -r_16NO + r_17NO + r_20NO + r_21NO + r_22NO
- d(FeLnNO)/dt = r_16NO - r_17NO - r_20NO - r_21NO - r_22NO
- d(PTPC)/dt = -r_19NO
- J_f0 = k_f0 * Casp8Bid
- J_Casp8 = (-u) * Casp8
- J_0 = k_10 * Casp8 * Bid - k_00 * Casp8Bid
- r_20NO = k_20NO * FeLnNO * Casp8
- J_Apaf_1 = P_Apaf_1 - u * Apaf_1
- J_1 = k_11 * Cytc * Apaf_1 - k_01 * CytcApaf_1
- J_1b = k_11b * CytcApaf_1^p - k_01b * Apop
- J_Cytc = (-u) * Cytc
- PTPC_act = PTPC_0 - PTPC
- J_Cytc_mito = P_Cytc_mito - u * Cytc_mito
- J_14 = k14 * Bax_2 * Cytc_mito
- J_Bax_2 = (-u) * Bax_2
- J_tBid_mito = (-u) * tBid_mito
- J_12a = k12a * tBid_mito * Bax
- J_11 = k11 * tBid
- J_tBid = (-u) * tBid
- J_tBidBax = (-u) * tBidBax
- J_12b = k12b * tBidBax * Bax
- P_Bax = P_oBax * (1 + p53^4 / (p53^4 + p53_thresh^4))
- J_Bax = P_Bax - u_Bax * Bax
- J_13 = k13 * Bcl_2 * Bax
- P_Bcl_2 = P_oBcl_2 * p53_thresh^4 / (p53^4 + p53_thresh^4)
- J_9 = k_19 * Casp3 * Bcl_2 - k_09 * Casp3Bcl_2
- J_Bcl_2 = P_Bcl_2 - u_Bcl_2 * Bcl_2
- J_f9 = k_f9 * Casp3Bcl_2
- J_8 = k_18 * Casp3 * Bid - k_08 * Casp3Bid
- J_f8 = k_f8 * Casp3Bid
- J_Bid = P_Bid - u * Bid
- J_Casp3 = (-u) * Casp3
- J_7 = k_17 * Casp3 * IAP - k_07 * Casp3IAP
- J_Pro9 = P_Pro9 - u * Pro9
- J_2 = k_12 * Apop * Pro9 - k_02 * ApopPro9
- J_3 = k_13 * ApopPro9 * Pro9 - k_03 * ApopPro9_2
- J_f3 = k_f3 * ApopPro9_2
- J_6b = k_16b * ApopCasp9_2 * Pro3 - k_06b * ApopCasp9_2Pro3
- J_f6b = k_f6b * ApopCasp9_2Pro3
- J_f6 = k_f6 * Casp9Pro3
- J_6 = k_16 * Casp9 * Pro3 - k_06 * Casp9Pro3
- J_Pro3 = P_Pro3 - u * Pro3
- J_5 = k_15 * Casp9 * IAP - k_05 * Casp9IAP
- J_5b = k_15b * ApopCasp9 * IAP - k_05b * ApopCasp9IAP
- J_5c = k_15c * ApopCasp9_2 * IAP - k_05c * ApopCasp9_2IAP
- J_IAP = P_IAP - u * IAP
- J_4 = k_14 * ApopCasp9_2 - k_04 * ApopCasp9 * Casp9
- J_4b = k_14b * ApopCasp9 - k_04b * Apop * Casp9
- J_Casp9 = (-u) * Casp9
- r_1NO = k_1NO
- r_4NO = k_4NO * NO * O_2m
- r_12aNO = k_12aNO * NO^2 * O_2
- r_12bNOp = k_12bNOp * NO_2 * NO
- r_12bNOm = k_12bNOm * N2O3
- r_14NO = k_14NO * GSNO
- r_15NO = k_15NO * CcOX * NO
- r_16NO = k_16NO * FeLn * NO
- r_2NO = k_2NO
- r_5NO = k_5NO * SOD * O_2m
- r_10NO = k_10NO * GSNO^2 * O_2m
- r_6NO = k_6NO * ONOO_m * GSH
- r_7NO = k_7NO * ONOO_m * GPX
- r_8NO = k_8NO * ONOO_m * CO_2
- r_9NO = k_9NO * ONOO_m * Cyt_c
- r_18NO = k_18NO * ONOO_m * PTPC
- GSSG = (GSH_0 - GSH - GSNO) / 2
- r_11NO = k_11NO * N2O3 * GSH
- r_m = v_m * GSSG / (k_m + GSSG)
- r_17NO = k_17NO * FeLnNO * GSH
- r_13NO = k_13NO * N2O3
- r_21NO = k_21NO * FeLnNO * Casp9
- r_22NO = k_22NO * FeLnNO * Casp3
- r_19NO = k_19NO * N2O3 * Casp8

Parameters
Casp8 = 0; Casp8Bid = 0; Apaf_1 = 0.004; CytcApaf_1 = 0; Cytc = 0; Cytc_mito = 0.004; Bax_2 = 0; tBid_mito = 0; tBid = 0; tBidBax = 0; Bax = 0.004; Bcl_2 = 0.004
Casp3Bcl_2 = 0; Casp3Bid = 0; Bid = 0.004; Casp3 = 0; Casp3IAP = 0; Apop = 0; Pro9 = 0.004; ApopPro9 = 0; ApopPro9_2 = 0; ApopCasp9_2Pro3 = 0; Casp9Pro3 = 0; Pro3 = 0.004
IAP = 0.004; Casp9IAP = 0; ApopCasp9IAP = 0; ApopCasp9_2IAP = 0; ApopCasp9 = 0; Casp9 = 0; ApopCasp9_2 = 0; NO = 0; O_2 = 35; NO_2 = 0; CcOX = 0.1; O_2m = 35
SOD = 10; ONOO_m = 0; GPX = 5.8; CO_2 = 1000; Cyt_c = 400; GSH = 10000; GSNO = 0; N2O3 = 0; FeLn = 0.05; FeLnNO = 0; PTPC = 0; k_10 = 10
k_f0 = 0.1; k_01 = 0.5; k_01b = 0.5; k_02 = 0.5; k_03 = 0.5; k_14 = 5; k_14b = 5; k_15 = 5; k_15b = 5; k_15c = 5; k_16 = 10; k_f6 = 0.001
k_06b = 0.5; k_17 = 5; k_18 = 10; k_f8 = 0.1; k_09 = 0.5; k11 = 10; k12b = 10; k14 = 10; k_00 = 0.5; k_11 = 5; k_11b = 50000; k_12 = 10
k_13 = 10; k_f3 = 0.1; k_04 = 0.5; k_04b = 0.5; k_05 = 0.0035; k_05b = 0.0035; k_05c = 0.0035; k_06 = 0.5; k_16b = 10; k_f6b = 0.1; k_07 = 0.0035; k_08 = 0.5
k_19 = 10; k_f9 = 0.1; k12a = 10; k13 = 10; p53_thresh = 0.004; u = 0.006; u_Bax = 0.006; u_Bcl_2 = 0.006; P_Apaf_1 = 0.0003; P_IAP = 3e-05; P_Pro3 = 0.0003; P_Pro9 = 0.0003
P_Bid = 3e-05; P_oBcl_2 = 8e-05; P_oBax = 3e-05; P_Cytc_mito = 0.0003; p53 = 0.0066; k_1NO = 1; k_2NO = 0.1; k_4NO = 6700; k_5NO = 2400; k_6NO = 0.00135; k_7NO = 2; k_8NO = 0.058
k_9NO = 0.025; k_10NO = 0.0006; k_11NO = 66; k_12aNO = 6e-06; k_12bNOm = 81000; k_12bNOp = 1100; k_13NO = 1600; v_m = 320; k_m = 50; k_14NO = 0.0002; k_15NO = 100; k_16NO = 1.21
k_17NO = 66; k_17bNO = 0.0002; FeLn_0 = 0.05; GSH_0 = 10000; k_18NO = 1; k_19NO = 10; k_20NO = 66; k_21NO = 66; k_22NO = 66; k_1 = 1; PTPC_0 = 0; p = 4